Caption: Modulation of NICD release. ADAM protease inhibitors (Lomitapide, Aderbasib, Marimastat, ZLDI-8) block NOTCH S2 cleavage and, consequently, further activation of the NOTCH receptor. The use of γ-secretase inhibitors (γSI; GSI) prevents S3 cleavage and subsequent NICD release. The NICD can be translocated to the nucleus where it is involved in canonical Notch signaling or interacts with other signaling pathways as a component of non-canonical Notch signaling. These events are influenced by proteasome activity (inhibited by Bortezomib) and a number of broad-spectrum substances collectively named as Pan-Assay INterference compoundS (PAINS) such as Resveratrol and Curcumin. Red: attenuation of Notch signaling; Blue: pleiotropic effect on Notch signaling.
Paper: Modulation of Notch Signaling by Small-Molecular Compounds and Its Potential in Anticancer Studies. Arkadiusz Czerwonka, et al. Cancers (Basel). 2023 Sep;15(18):4563. PMC10526229, F3
Pathway figure: NICD release
